Subunit: KCTD16
Organism: Homo sapiens

Complexes listed under this subunit:
- KCTD16 x15 [PDB; PDB:5a15, PDB:6qb7, PDB:6ocr, PDB:6oct]